Candidate Homo sapiens genes, from OCR of the figure and alias matching: EFS, NOS1, AKT1, AKT2, AKT3, SGCB, GUCY1A2, GUCY1A1, GUCY1B1, GUCY1B2, PDE5A, MTG1, PRKG1

Caption: nNOS S1412 phosphorylation promotes enteric neuron NO signaling during low frequency depolarization. High frequency EFS (Right) promotes Ca2+ channel opening, which increases NO production via Ca2+/CaM dependent nNOS activation (thick arrows). Low frequency EFS (Left) slightly depolarizes nitrergic neurons, which activates Akt to phosphorylate nNOS S1412 and increase NO production (thick arrows). This pathway is independent of classical Ca2+/CaM activation. Regardless of nNOS stimulation, NO relaxes smooth muscle via a common final pathway in enteric myocytes by increasing cGMP synthesis. Through unknown mechanisms, NO bioavailability regulates PDE5 expression to modulate NO responses in smooth muscle cells. Thick or thin black pathway lines denote major and minor mechanisms of NO production. Dotted line represents unknown mechanisms.
Paper: Akt phosphorylation of neuronal nitric oxide synthase regulates gastrointestinal motility in mouse ileum. Damian D. Guerra, et al. Proc Natl Acad Sci U S A. 2019 Aug 27;116(35):17541-17546. PMC6717252, F6
Pathway figure: nNOS S1412 phosphorylation promotes enteric neuron NO signaling during low frequency depolarization
